# AMPK

Organism: Homo sapiens
Source: iPTMnet

Substrates (phosphorylation sites) (31):
- ACACB (acetyl-CoA carboxylase beta): S222 (UniProt); PMID 12488245
- ACSS2 (acyl-CoA synthetase short chain family member 2): S659 (UniProt); PMID 28552616
- ARK2N (arkadia (RNF111) N-terminal like PKA signaling regulator 2N): S67 (UniProt); PMID 23186163
- ATP6V1A (ATPase H+ transporting V1 subunit A): S384 (UniProt); PMID 23186163
- BECN1 (beclin 1): S90 (UniProt); S93 (UniProt); S96 (UniProt); PMID 23878393, 25891078
- CASP6 (caspase 6): S257 (UniProt); PMID 15273717
- CRTC2 (CREB regulated transcription coactivator 2): S171 (UniProt); PMID 15454081
- EEF2K (eukaryotic elongation factor 2 kinase): S398 (UniProt); PMID 14709557
- EP300 (EP300 lysine acetyltransferase): S89 (UniProt); PMID 11518699
- EPM2A (EPM2A glucan phosphatase, laforin): S25 (UniProt); PMID 21728993
- FNIP1 (folliculin interacting protein 1): S220 (UniProt); S230 (UniProt); S232 (UniProt); S261 (UniProt); S593 (UniProt); PMID 23186163, 37079666, 18669648
- FOXO3 (forkhead box O3): S30 (UniProt); S399 (UniProt); S413 (UniProt); S555 (UniProt); S588 (UniProt); S626 (UniProt); T179 (UniProt); PMID 29445193, 17711846
- GBF1 (golgi brefeldin A resistant guanine nucleotide exchange factor 1): T1338 (UniProt); PMID 18063581
- GYS1 (glycogen synthase 1): S8 (UniProt); PMID 35690592
- HAT1 (histone acetyltransferase 1): S190 (UniProt); PMID 28143904
- HDAC5 (histone deacetylase 5): S259 (UniProt); S498 (UniProt); PMID 11114197
- HNF4A (hepatocyte nuclear factor 4 alpha): S313 (UniProt); PMID 12740371
- IRS1 (insulin receptor substrate 1): S794 (UniProt); PMID 12624099
- KLC1 (kinesin light chain 1): S521 (UniProt); S524 (UniProt); PMID 20074060
- NOS3 (nitric oxide synthase 3): S1177 (UniProt); T495 (UniProt); PMID 16126727
- OGT (O-linked N-acetylglucosamine (GlcNAc) transferase): T454 (UniProt); PMID 24563466
- PFKFB2 (6-phosphofructo-2-kinase/fructose-2,6-biphosphatase 2): S466 (UniProt); PMID 11069105
- PFKFB3 (6-phosphofructo-2-kinase/fructose-2,6-biphosphatase 3): S461 (UniProt); PMID 12065600
- RPTOR (regulatory associated protein of MTOR complex 1): S722 (UniProt); S792 (UniProt); PMID 18439900
- SLC12A1 (solute carrier family 12 member 1): S130 (UniProt); PMID 21321328
- TP53 (tumor protein p53): S15 (UniProt); PMID 10570149
- TSC2 (TSC complex subunit 2): S1387 (UniProt); T1271 (UniProt); PMID 14651849
- ULK1 (unc-51 like autophagy activating kinase 1): S317 (UniProt); S556 (UniProt); PMID 25891078, 18669648
- VASP (vasodilator stimulated phosphoprotein): S322 (UniProt); T278 (UniProt); PMID 18669648, 17082196
- WDR24 (WD repeat domain 24): S155 (UniProt); PMID 36732624
- ZNF692 (zinc finger protein 692): S470 (UniProt); PMID 17097062
